CBY2 (spermatid associated)
Signalling relations curated in SPIKE. Organism: Homo sapiens.

- Interacts with: CEP44 (Y2H) [PMID 17145710]; CBY2 (Y2H) [PMID 16189514]; CBY2 (Y2H) [PMID 16189514]